# LUT1, carotene epsilon-monooxygenase (Arabidopsis thaliana)

Lipid-related gene in the LIPID MAPS Proteome Database (LMP010013). Gene ID 824479. UniProt Q6TBX7.

Synonyms: CYP97C1; CYTOCHROME P450 97C1; LUT1; LUTEIN DEFICIENT 1
Alternate names: carotene epsilon-monooxygenase
EC Number: 1.14.99.45
Summary: Lutein-deficient 1 (LUT1) required for lutein biosynthesis, member of the xanthophyll class of carotenoids. Involved in epsilon ring hydroxylation. Maps at 67.3 cM on chromosome 3.
Catalytic Activity: Alpha-carotene + O(2) + AH(2) = alpha- cryptoxanthin + A + H(2)O.
Cofactor: Name=heme; Xref=ChEBI:CHEBI:30413; Evidence={ECO:0000250};
Disruption Phenotype: No visible phenotype, but lacks lutein and accumulates high levels of zeinoxanthin and beta, beta- xanthophylls. Triple mutant CYP97C1-BCH1-BCH2 is paler and smaller than wild-type. {ECO:0000269 PubMed:12782726, ECO:0000269 PubMed:14709673, ECO:0000269 PubMed:16890225, ECO:0000269 PubMed:18466360}.
Function: Heme-containing cytochrome P450 involved in the biosynthesis of xanthophylls. Specific for epsilon- and beta-ring hydroxylation of alpha-carotene. Has only a low activity toward the beta-rings of beta-carotene. The preferred substrate in planta is not alpha-carotene but the epsilon-ring of zeinoxanthin. {ECO:0000269 PubMed:12782726, ECO:0000269 PubMed:16890225, ECO:0000269 PubMed:19147649, ECO:0000269 PubMed:19939422}.
Similarity: Belongs to the cytochrome P450 family. {ECO:0000305}.
Subcellular Location: Plastid, chloroplast membrane {ECO:0000269 PubMed:20061580}.
KEGG pathways: Biosynthesis of secondary metabolites; Carotenoid biosynthesis; Metabolic pathways
Reactome pathways: Cytochrome P450 - arranged by substrate type
GO function: heme binding (IEA); iron ion binding (IEA); zeinoxanthin epsilon hydroxylase activity (IMP)
GO process: carotenoid biosynthetic process (IMP)
GO component: chloroplast (IDA); chloroplast envelope (IDA); membrane (IEA)
Domains: Cytochrome P450; Cytochrome P450, E-class, group I; Cytochrome P450, conserved site